YNL208W (SGD:S000005152)
GO-CAM causal activity model. Organism: Saccharomyces cerevisiae S288C.

Annotated activities:
- YNL208W has no recorded biological process [no data found: GO_REF:0000015]
- YNL208W has no recorded molecular function [no data found: GO_REF:0000015]
Other statements:
- YNL208W (located in mitochondrion) [high throughput direct assay: PMID 14576278]